multiple organisms: enzymatic reactions outside pathways, EC 2.2

Source: MetaCyc

Reactions:
- methylglyoxal + β-D-fructofuranose 1-phosphate <=> D-glyceraldehyde + 6-deoxy-5-ketofructose 1-phosphate (EC 2.2.1.11; RXN-13144)
   enzyme: D-fructose-1,6-bisphosphate D-glyceraldehyde-3-phosphate-lyase (glycerone-forming) [Methanocaldococcus jannaschii], encoded by MJ1585
- pyruvate + (E)-4-phenylbut-3-en-2-one + H+ <=> (R)-phenylhexane-2,5-dione + CO2 (EC 2.2.1.-; RXN-15772)
   enzyme: pyruvate:(E)-4-phenylbut-3-en-2-one acetaldehydetransferase (decarboxylating) [Serratia marcescens], encoded by pigD (Q5W251); cofactors: thiamine diphosphate
- H+ + 2-oxoglutarate + glyoxylate => 2-hydroxy-3-oxoadipate + CO2 (EC 2.2.1.5; 2-HYDROXY-3-OXOADIPATE-SYNTHASE-RXN)
   enzyme: 2-hydroxy-3-oxoadipate synthase [Mycobacterium tuberculosis], encoded by Rv1248c; cofactors: Mg2+, thiamine diphosphate
- pyruvate + an α,β-unsaturated aldehyde + H+ <=> a (3R,4E)-3-hydroxy-2-keto-alk-4-ene + CO2 (EC 2.2.1.12; RXN-15766)
   enzyme: pyruvate:α,β-unsaturated aldehyde acetaldehydetransferase (decarboxylating) [Serratia marcescens], encoded by pigD (Q5W251); cofactors: thiamine diphosphate
- pyruvate + 2-hydroxychalcone + H+ <=> 3-(2-hydroxyphenyl)-1-phenylpentane-1,4-dione + CO2 (EC 2.2.1.-; RXN-15773)
   enzyme: pyruvate:2-hydroxychalcone acetaldehydetransferase (decarboxylating) [Serratia marcescens], encoded by pigD (Q5W251); cofactors: thiamine diphosphate
- pyruvate + (E)-non-3-en-2-one + H+ <=> (S)-3-pentanylhexane-2,5-dione + CO2 (EC 2.2.1.-; RXN-15770)
   enzyme: pyruvate:(E)-non-3-en-2-one acetaldehydetransferase (decarboxylating) [Serratia marcescens], encoded by pigD (Q5W251); cofactors: thiamine diphosphate
- pyruvate + an α,β-unsaturated carbonyl compound + H+ <=> CO2 + an n-acetyl-(n-2)-oxo-compound (EC 2.2.1.12; RXN-15767)
   enzyme: pyruvate:α,β-unsaturated carbonyl compound acetaldehydetransferase (decarboxylating) [Serratia marcescens], encoded by pigD (Q5W251); cofactors: thiamine diphosphate
- pyruvate + trans-chalcone + H+ <=> (R)-1,3-diphenyl-pentane-1,4-dione + CO2 (EC 2.2.1.12; RXN-15774)
   enzyme: pyruvate:trans-chalcone acetaldehydetransferase (decarboxylating) [Serratia marcescens], encoded by pigD (Q5W251); cofactors: thiamine diphosphate
- pyruvate + (E)-dec-3-en-2-one + H+ <=> (S)-3-hexanylhexane-2,5-dione + CO2 (EC 2.2.1.-; RXN-15771)
   enzyme: pyruvate:(E)-dec-3-en-2-one acetaldehydetransferase (decarboxylating) [Serratia marcescens], encoded by pigD (Q5W251); cofactors: thiamine diphosphate
- pyruvate + an (E)-2-oxo-alk-3-ene + H+ <=> CO2 + an (4S)-4-acetyl-2-oxo compound (EC 2.2.1.12; RXN-15768)
   enzyme: pyruvate:(E)-2-oxo-alk-3-ene acetaldehydetransferase (decarboxylating) [Serratia marcescens], encoded by pigD (Q5W251); cofactors: thiamine diphosphate
